Organism: Homo sapiens
Type: enzyme
EC: 2.7.11.1
Location: Membrane; Single-pass type IV membrane protein (Potential)
General function: Involved in protein kinase activity
Specific function: Probable serine/threonine kinase
Domains: Pkinase (PF00069)

Associated metabolites
Adenosine triphosphate; ADP

Gene Ontology
Function: catalytic activity; protein serine/threonine kinase activity; protein kinase activity; atp binding; adenyl ribonucleotide binding; adenyl nucleotide binding; purine nucleoside binding; nucleoside binding; binding; transferase activity; transferase activity, transferring phosphorus-containing groups; kinase activity
Process: metabolic process; protein amino acid phosphorylation; phosphorylation; phosphate metabolic process; phosphorus metabolic process; cellular metabolic process

References
PMID 14702039, PMID 15489334, PMID 18691976, PMID 17344846, PMID 9344656

Protein: Serine/threonine-protein kinase VRK2 (gene VRK2, UniProt Q86Y07, HMDBP01323, locus 2p16.1); also called Vaccinia-related kinase 2